icosanoyl-CoA,ferrocytochrome b5:oxygen oxidoreductase (5,6 cis-dehydrogenating)
KEGG reaction R10926

## Equation
Eicosanoyl-CoA + Ferrocytochrome b5 + Oxygen + 2 H+ <=> (Z)-Icos-5-enoyl-CoA + Ferricytochrome b5 + 2 H2O

## Compounds
H2O (C00001, H2O)
Oxygen (C00007, O2)
H+ (C00080, H)
Ferricytochrome b5 (C00996)
Ferrocytochrome b5 (C00999)
Eicosanoyl-CoA (C02041, C41H74N7O17P3S)
(Z)-Icos-5-enoyl-CoA (C20947, C41H72N7O17P3S)

## Substrate-product pairs
Eicosanoyl-CoA / (Z)-Icos-5-enoyl-CoA (RC00917)

## Enzymes
icosanoyl-CoA 5-desaturase (EC 1.14.19.10)

## Cross-references
RHEA: 45467
